# HCMV gB to PDGFR-PI3K signaling pathway
KEGG network element N00385, Homo sapiens
Type: Pathogen

[Definition]
UL55 -> PDGFRA

[Steps]
1) UL55 (gB) activates PDGFRA.

[Perturbants]
* K22773 (UL55)  gB; Betaherpesvirinae envelope glycoprotein B

[Genes]
* PDGFRA; platelet derived growth factor receptor alpha (GeneID 5156)

[Network maps]
* Human cytomegalovirus (HCMV) (nt06167)

[Pathways]
* Human cytomegalovirus infection (hsa05163)

[Diseases]
* Cytomegalovirus infection (H00368)

[References]
* Price P (ed). Manifestations of Cytomegalovirus Infection IntechOpen (2013) doi:10.5772/50832
* Roy S and Arav-Boger R. New cell-signaling pathways for controlling cytomegalovirus replication. Am J Transplant 14:1249-58 (2014) doi:10.1111/ajt.12725
